Automatic matches of the figure's words to Homo sapiens gene names (unchecked): GSK3B, CTNNB1, MMP2, NANOG, IGFBP2
Automatic matches of the figure's words to Mus musculus gene names (unchecked): Gsk3b, Ctnnb1, Mmp2, Nanog, Myc

Caption: A schematic showing the mechanism of IGFBP-2-mediated regulation of β-catenin pathway in glioma cells involving α5β1 integrin, FAK and GSK3β.
Paper: Insulin-like growth factor binding protein-2 regulates β-catenin signaling pathway in glioma cells and contributes to poor patient prognosis. Shilpa S. Patil, et al. Neuro Oncol. 2016 Nov;18(11):1487-1497. PMC5063512, F6
Pathway figure: Schematic showing the mechanism of IGFBP-2-mediated regulation of Beta-catenin pathway in glioma cells involving A5B1 integrin, FAK and GSK3B
